A KEGG ortholog group

Reactions catalysed:
* 2 ATP + Ammonia + 7-Carboxy-7-carbaguanine <=> 2 AMP + 2 Diphosphate + 7-Cyano-7-carbaguanine (R09978)

Pathways:
* Folate biosynthesis (map00790)
* Metabolic pathways (map01100)

Modules:
* PreQ1 biosynthesis, GTP => 7-Aminomethyl-7-deazaguanine (M00988)

Functional classification:
* KEGG Orthology (KO) > Brite Hierarchies > Protein families: genetic information processing > Transfer RNA biogenesis
* Enzymes > 6. Ligases > 6.3  Forming carbon-nitrogen bonds > 6.3.4  Other carbon-nitrogen ligases > 6.3.4.20  this ortholog
* Transfer RNA biogenesis > Prokaryotic type > tRNA modification factors > Other tRNA modification factors

Name of this ortholog: 7-cyano-7-deazaguanine synthase
KEGG ortholog K06920
Symbol: queC
EC: 6.3.4.20

Genes in model organisms:
* Escherichia coli K-12 MG1655: queC
* Bacillus subtilis subsp. subtilis 168: queC
* Pseudomonas aeruginosa PAO1: PA0976
* Synechocystis sp. PCC 6803: exsB

Cross-references:
* COG: COG0603

References:
* Gaur R and Varshney U. Genetic analysis identifies a function for the queC (ybaX) gene product at an initial step in the queuosine biosynthetic pathway in Escherichia coli. J Bacteriol 187:6893-901 (2005) doi:10.1128/JB.187.20.6893-6901.2005
* Cicmil N and Huang RH. Crystal structure of QueC from Bacillus subtilis: an enzyme involved in preQ1 biosynthesis. Proteins 72:1084-8 (2008) doi:10.1002/prot.22098
* McCarty RM et al. The deazapurine biosynthetic pathway revealed: in vitro enzymatic synthesis of PreQ(0) from guanosine 5'-triphosphate in four steps. Biochemistry 48:3847-52 (2009) doi:10.1021/bi900400e
